Formation, Pro-mutagenic DNA Adducts leads to Increased, Insufficient repair or mis-repair of pro-mutagenic DNA adducts
Key event relationship 548, AOP-Wiki
Upstream event: Formation, Pro-mutagenic DNA Adducts
Downstream event: Increased, Insufficient repair or mis-repair of pro-mutagenic DNA adducts

Part of:
- AFB1: Mutagenic Mode-of-Action leading to Hepatocellular Carcinoma (HCC) (AOP 46)